# LexA regulon

Organism: Rhodopseudomonas palustris CGA009
Source: RegPrecise 3
Regulator type: Transcription factor
Regulation mode: repressor
Size: 17 genes in 12 operons
Method: comparative genomics reconstruction; positions are relative to the first gene's start codon

Regulated operons:
- imuA-imuB-dnaE2. Site: GAACATATCATGAAC at -76 (score 1.8). Genes: imuA (RPA1801): Predicted RecA/RadA recombinase; imuB (RPA1802): DNA polymerase-like protein PA0670; dnaE2 (RPA1803): DNA polymerase III alpha subunit (EC 2.7.7.7).
- lexA. Site: GTTCATGATTTGTTT at 6 (score 5.2). Genes: lexA (RPA2903): SOS-response repressor and protease LexA (EC 3.4.21.88).
- uvrA. Site: GTTCTTCCTATGTTC at -97 (score 5.1). Genes: uvrA (RPA2816): Excinuclease ABC subunit A.
- PF04055. Site: GTTCTTGATTTGTTC at -38 (score 5.7). Genes: PF04055 (RPA1033): Radical SAM domain protein.
- uvrD2. Site: GAACAAAGCAGGAAT at -53 (score 0.4). Genes: uvrD2 (RPA2802): ATP-dependent DNA helicase II.
- radA. Site: GAACAAAATGTGAAC at -54 (score 1.6). Genes: radA (RPA3089): DNA repair protein RadA.
- recA. Sites: GAACATATTGCGAAC at -102 (score 1.6); GAACAAATGGGGTAC at -84 (score 0.7). Genes: recA (RPA3851): Recombinase A.
- rna. Site: GTTCTTGAAACGTTC at -63 (score 4.5). Genes: rna (RPA4380): Ribonuclease T2.
- ruvC-ruvA-cdd-ruvB. Site: GTTGCTATTTTGTTC at -44 (score 4.5). Genes: ruvC (RPA1099): Crossover junction endodeoxyribonuclease RuvC (EC 3.1.22.4); ruvA (RPA1100): Holliday junction DNA helicase RuvA; cdd (RPA1101): Cytidine deaminase (EC 3.5.4.5); ruvB (RPA1102): Holliday junction DNA helicase RuvB.
- yifB. Site: GTTCACTTAATGTTC at -67 (score 4.4). Genes: yifB (RPA0318): Conserved hypothetical protein.
- rmuC. Site: GTTCTATCTTCGTTC at -18 (score 4.8). Genes: rmuC (RPA0620): DNA recombination protein RmuC.
- ssb. Site: GAACAAAAATAGAAC at -229 (score 1.1). Genes: ssb (RPA2814): Single-stranded DNA-binding protein.

Biological process: SOS response
Effector: DNA damage
Regulator family: LexA
Regulator locus tag: RPA2903
Regulog: LexA - Rhizobiales
